One subsystem of Dias2019 - GSM model of S. pneumoniae R6 (BioModels BIOMD0000001090), a genome-scale metabolic model of Streptococcus pneumoniae R6: 8 reactions and 7 genes.

reaction | equation | compartment | EC | gene rule | PMID
ATP+Pantothenate=>ADP+D-4'-Phosphopantothenate | ATP + Pantothenate => D-4'-Phosphopantothenate + ADP | cytoplasmic | 2.7.1.33 | coaA [spr0741] | -
ATP+D-4'-Phosphopantothenate+L-Cysteine=>AMP+Diphosphate+(R)-4'-Phosphopantothenoyl-L-cysteine | ATP + D-4'-Phosphopantothenate + L-Cysteine => AMP + (R)-4'-Phosphopantothenoyl-L-cysteine + Diphosphate | cytoplasmic | 6.3.2.5 | dfp-C-terminus [spr1110] | -
(R)-4'-Phosphopantothenoyl-L-cysteine=>Pantetheine4'-phosphate+CO2 | (R)-4'-Phosphopantothenoyl-L-cysteine => Pantetheine 4'-phosphate + CO2 | cytoplasmic | 4.1.1.36 | dfp-C-terminus [spr1110] and dfp-N-terminus [spr1111] | -
ATP+Pantetheine4'-phosphate<=>Diphosphate+Dephospho-CoA | Pantetheine 4'-phosphate + ATP <=> Dephospho-CoA + Diphosphate | cytoplasmic | 2.7.7.3 | coaD [spr1783] | -
ATP+Dephospho-CoA=>ADP+CoA | Dephospho-CoA + ATP => CoA + ADP | cytoplasmic | 2.7.1.24 | coaE [spr0873] | -
CTP+D-4'-Phosphopantothenate+L-Cysteine=>CMP+Diphosphate+(R)-4'-Phosphopantothenoyl-L-cysteine | D-4'-Phosphopantothenate + CTP + L-Cysteine => CMP + (R)-4'-Phosphopantothenoyl-L-cysteine + Diphosphate | cytoplasmic | 6.3.2.5 | dfp-C-terminus [spr1110] | -
3-Methyl-2-oxobutanoicacid+L-Glutamate=>L-Valine+2-Oxoglutarate | 3-Methyl-2-oxobutanoic acid + L-Glutamate => L-Valine + 2-Oxoglutarate | cytoplasmic | 2.6.1.42, 2.6.1.6 | ilvE [spr0758] | -
Apo-[acyl-carrier-protein]+CoA=>Adenosine3,5-bisphosphate+Acyl-carrierprotein | CoA + Apo-[acyl-carrier-protein] => Acyl-carrier protein + Adenosine 3',5'-bisphosphate | cytoplasmic | 2.7.8.7 | acpS [spr1541] | -

Subsystem: Pantothenate and CoA biosynthesis